Impact of ovarian cancer-exosomes on target cells during pre-metastatic niche formation
Exosomes promote pre-metastatic niche formation in ovarian cancer. Wenlong Feng, et al. Mol Cancer. 2019;18:124. PMC6691526, F2

Impact of ovarian cancer-exosomes on target cells during pre-metastatic niche formation. a. Ovarian cancer-exosomes induce apoptosis of dendritic cells, increase secretion of IL-6, and inhibit function of T cells and NK cells. b. Ovarian cancer-exosomes with their cargo, such as ATF2, MTA1, sE-cad, and CD147, which acts on human vein endothelial cells, inducing angiogenesis and vascular permeability. c. Ovarian cancer-exosomes convert fibroblasts to CAFs. d. Ovarian cancer-exosomes deliver miRNAs to macrophages and elicit M2 macrophage polarization by regulating the suppressor of cytokine signaling (SOCS)4/5/ STAT3 pathway in macrophages. e. Phenotypic conversion and apoptosis of PMCs, induced by ovarian cancer-exosomes, clears the mesothelial cell barrier of the peritoneum and omentum. OC ovarian cancer, NK natural killer, ATF2 Activating transcription factor 2, MTA1 Metastasis-associated protein 1, sE-cad soluble E-cadherin, SOCS Suppress cytokine signaling, STAT3 Signal transducer and activator of transcription 3, PMC Peritoneal mesothelial cell, CAF cancer-associated fibroblast

Possible Homo sapiens genes, matched automatically to the figure's text: CTNNB1, ATF2, MTA1, CD44, MMP9, MMP1, STAT3, TAM
